# Autosomal recessive neuromyotonia and axonal neuropathy
KEGG disease H02390
Category: Nervous system disease

Autosomal recessive neuromyotonia and axonal neuropathy (NMAN) is a syndrome characterized by myokymia, myotonia, muscular wasting and increased perspiration. It has been reported that loss-of-function mutations in HINT1 cause this disease. HINT1 ubiquitously expressed in mammalian tissues, and it is a tumor suppressor that participates in several apoptotic pathways.

## Genes
* HINT1 (histidine triad nucleotide binding protein 1)

## Classification
* Human diseases in ICD-11 classification > 08 Diseases of the nervous system > Diseases of neuromuscular junction or muscle > Primary disorders of muscles > 8C71  Myotonic disorders

## Cross-references
* ICD-11: 8C71.4
* MeSH: D020386
* OMIM: 137200

## References
* GAMSTORP I and WOHLFART G. A syndrome characterized by myokymia, myotonia, muscular wasting and increased perspiration. Acta Psychiatr Neurol Scand 34:181-94 (1959) doi:10.1111/j.1600-0447.1959.tb07573.x
* Zimon M et al. Loss-of-function mutations in HINT1 cause axonal neuropathy with neuromyotonia. Nat Genet 44:1080-3 (2012) doi:10.1038/ng.2406
* Cortes-Montero E et al. The Axonal Motor Neuropathy-Related HINT1 Protein Is a Zinc- and Calmodulin-Regulated Cysteine SUMO Protease. Antioxid Redox Signal 31:503-520 (2019) doi:10.1089/ars.2019.7724
